Reaction: L-Glutamate + Diphosphate + 5-Phospho-beta-D-ribosylamine <-> H2O + L-Glutamine + 5-Phospho-alpha-D-ribose 1-diphosphate (SABIO-RK)

Arabidopsis thaliana: amidophosphoribosyltransferase (EC 2.4.2.14), ASE2 (Q9STG9). Source: Chemical genetic identification of glutamine phosphoribosylpyrophosphate amidotransferase as the target for a novel bleaching herbicide in Arabidopsis (PMID 17616508).
  5-Phospho-alpha-D-ribose 1-diphosphate + H2O + L-Glutamine => 5-Phospho-beta-D-ribosylamine + Diphosphate + L-Glutamate; rate law Michaelis-Menten; recombinant; Km(L-Glutamine) 0.00134 M, concentration(L-Glutamine) 0 to 0.015 M, concentration(5-Phospho-alpha-D-ribose 1-diphosphate) 0.0025 M
  H2O + L-Glutamine + 5-Phospho-alpha-D-ribose 1-diphosphate => Diphosphate + L-Glutamate + 5-Phospho-beta-D-ribosylamine; inhibited by DAS734; rate law Noncompetitive inhibition; recombinant; concentration(5-Phospho-alpha-D-ribose 1-diphosphate) 0.0025 M, concentration(DAS734) 0 to 0.0002 M, Km(L-Glutamine) 0.0015 M, Ki(DAS734) 2.2e-05 M, concentration(L-Glutamine) 0 to 0.015 M
  H2O + 5-Phospho-alpha-D-ribose 1-diphosphate + L-Glutamine => L-Glutamate + Diphosphate + 5-Phospho-beta-D-ribosylamine; inhibited by DAS734
Arabidopsis thaliana: amidophosphoribosyltransferase (EC 2.4.2.14), ASE3 (Q9T0J5). Source: Chemical genetic identification of glutamine phosphoribosylpyrophosphate amidotransferase as the target for a novel bleaching herbicide in Arabidopsis (PMID 17616508).
  H2O + L-Glutamine + 5-Phospho-alpha-D-ribose 1-diphosphate => 5-Phospho-beta-D-ribosylamine + Diphosphate + L-Glutamate; inhibited by DAS734
  values for wildtype GPRAT2 (76-561): Km(L-Glutamine) 0.00134 M, Km(L-Glutamine) 0.0015 M
Escherichia coli: amidophosphoribosyltransferase (EC 2.4.2.14).
  L-Glutamine + H2O + 5-Phospho-alpha-D-ribose 1-diphosphate => 5-Phospho-beta-D-ribosylamine + L-Glutamate + Diphosphate; rate law Michaelis-Menten; recombinant; pH 8, 37 °C; kcat/Km(L-Glutamine) 1.498e+04 M^-1 s^-1, concentration(L-Glutamine) 0 to 0.22 M, Vmax 0.0004567 ± 3.333e-05 katal g^-1, Km(L-Glutamine) 0.00172 ± 0.00046 M, concentration(5-Phospho-alpha-D-ribose 1-diphosphate) 0.0025 M, concentration(unknown compound) 0.001 mg/ml
  L-Glutamine + H2O + 5-Phospho-alpha-D-ribose 1-diphosphate => L-Glutamate + Diphosphate + 5-Phospho-beta-D-ribosylamine; rate law Michaelis-Menten; recombinant; pH 8, 37 °C; concentration(unknown compound) 0.0025 mg/ml, concentration(5-Phospho-alpha-D-ribose 1-diphosphate) 0.006 M, Vmax 0.0004083 ± 2.167e-05 katal g^-1, concentration(L-Glutamine) 0 to 0.22 M, Km(L-Glutamine) 0.0021 ± 0.00031 M
  H2O + L-Glutamine + 5-Phospho-alpha-D-ribose 1-diphosphate => Diphosphate + L-Glutamate + 5-Phospho-beta-D-ribosylamine; rate law Michaelis-Menten; recombinant; pH 8, 37 °C; Km(L-Glutamine) 0.00264 ± 0.00091 M, concentration(unknown compound) 0.001 mg/ml, concentration(L-Glutamine) 0 to 0.22 M, concentration(5-Phospho-alpha-D-ribose 1-diphosphate) 0.0025 M, Vmax 0.00053 ± 4.333e-05 katal g^-1
  L-Glutamine + H2O + 5-Phospho-alpha-D-ribose 1-diphosphate => L-Glutamate + 5-Phospho-beta-D-ribosylamine + Diphosphate; rate law Michaelis-Menten; recombinant; pH 8, 37 °C; concentration(unknown compound) 0.0025 mg/ml, concentration(5-Phospho-alpha-D-ribose 1-diphosphate) 0.006 M, Vmax 0.0004083 ± 2.167e-05 katal g^-1, concentration(L-Glutamine) 0 to 0.13 M, Km(L-Glutamine) 0.0021 ± 0.00031 M
  H2O + 5-Phospho-alpha-D-ribose 1-diphosphate + L-Glutamine => Diphosphate + L-Glutamate + 5-Phospho-beta-D-ribosylamine; rate law Michaelis-Menten; recombinant; pH 8, 37 °C; concentration(5-Phospho-alpha-D-ribose 1-diphosphate) 0 to 0.00054 M, concentration(unknown compound) 0.001 mg/ml, Vmax 0.00053 ± 4.333e-05 katal g^-1, Km(5-Phospho-alpha-D-ribose 1-diphosphate) 5.3e-05 ± 1.2e-05 M
Escherichia coli: amidophosphoribosyltransferase (EC 2.4.2.14), purF (P0AG16). Source: Dual role for the glutamine phosphoribosylpyrophosphate amidotransferase ammonia channel. Interdomain signaling and intermediate channeling (PMID 10713115).
  H2O + 5-Phospho-alpha-D-ribose 1-diphosphate + L-Glutamine => L-Glutamate + 5-Phospho-beta-D-ribosylamine + Diphosphate; rate law Michaelis-Menten; recombinant; pH 7, 37 °C; concentration(5-Phospho-alpha-D-ribose 1-diphosphate) 0.0025 M, Vmax 0.0008917 ± 6.333e-05 mol s^-1 g^-1, concentration(L-Glutamine) 0 to 0.04 M, Km(L-Glutamine) 0.00166 ± 0.0002 M
  5-Phospho-alpha-D-ribose 1-diphosphate + L-Glutamine + H2O => L-Glutamate + 5-Phospho-beta-D-ribosylamine + Diphosphate
Escherichia coli: amidophosphoribosyltransferase (EC 2.4.2.14), purF (P0AG16). Source: Glutamine phosphoribosylpyrophosphate amidotransferase from Escherichia coli. Purification and properties (PMID 372191).
  5-Phospho-alpha-D-ribose 1-diphosphate + L-Glutamine + H2O => Diphosphate + 5-Phospho-beta-D-ribosylamine + L-Glutamate; cofactor Mg2+; pH 7.4, 37 °C; Km(5-Phospho-alpha-D-ribose 1-diphosphate) 6.2e-05 to 6.7e-05 M, concentration(Mg2+) 0.01 M, Km(L-Glutamine) 0.0017 M
  H2O + 5-Phospho-alpha-D-ribose 1-diphosphate + L-Glutamine => L-Glutamate + Diphosphate + 5-Phospho-beta-D-ribosylamine; inhibited by 6-Diazo-5-oxo-L-norleucine; cofactor Mg2+; rate law Inhibition; pH 7.4, 23 °C; Km(5-Phospho-alpha-D-ribose 1-diphosphate) 6.6e-05 M, concentration(unknown compound) 0.029 mg/ml, concentration(6-Diazo-5-oxo-L-norleucine) 2e-06 M, concentration(Mg2+) 0.005 M
  5-Phospho-alpha-D-ribose 1-diphosphate + H2O + L-Glutamine => Diphosphate + 5-Phospho-beta-D-ribosylamine + L-Glutamate; inhibited by AMP; cofactor Mg2+; rate law Competitive inhibition; pH 7.4, 37 °C; concentration(5-Phospho-alpha-D-ribose 1-diphosphate) 0 to 0.002 M, concentration(AMP) 0 to 0.01 M, Ki(AMP) 0.00036 M, concentration(L-Glutamine) 0.005 M, concentration(Mg2+) 0.01 M
  L-Glutamine + 5-Phospho-alpha-D-ribose 1-diphosphate + H2O => Diphosphate + 5-Phospho-beta-D-ribosylamine + L-Glutamate; inhibited by 6-Diazo-5-oxo-L-norleucine; cofactor Mg2+; rate law Inhibition; pH 7.4, 23 °C; concentration(unknown compound) 0.0115 mg/ml, Ki(6-Diazo-5-oxo-L-norleucine) 3.5e-05 M, concentration(5-Phospho-alpha-D-ribose 1-diphosphate) 0.0025 M, concentration(Mg2+) 0.005 M
Glycine max: amidophosphoribosyltransferase (EC 2.4.2.14), PUR1 (P52418). Source: 5-Phosphoribosylpyrophosphate amidotransferase from soybean root nodules: kinetic and regulatory properties (PMID 6538402).
  H2O + L-Glutamine + 5-Phospho-alpha-D-ribose 1-diphosphate => Diphosphate + 5-Phospho-beta-D-ribosylamine + L-Glutamate; tissue nodule; cofactor Mg2+; rate law Sequential; pH 8, 25 °C; concentration(Mg2+) 0.0013 to 0.011 M, Kd(Mg2+) 0.0002 M, Km(L-Glutamine) 0.018 M, concentration(L-Glutamine) 0.007 to 0.05 M, Km(5-Phospho-alpha-D-ribose 1-diphosphate) 0.0004 M, concentration(5-Phospho-alpha-D-ribose 1-diphosphate) 0.0003 to 0.01 M
  H2O + L-Glutamine + 5-Phospho-alpha-D-ribose 1-diphosphate => L-Glutamate + 5-Phospho-beta-D-ribosylamine + Diphosphate; tissue nodule; cofactor Mg2+; pH 8, 25 °C; concentration(5-Phospho-alpha-D-ribose 1-diphosphate) 0.0002 to 0.001 M, concentration(Mg2+) 0.005 to 0.035 M, Km(5-Phospho-alpha-D-ribose 1-diphosphate) 0.00062 M, concentration(L-Glutamine) 0.025 M
  H2O + L-Glutamine + 5-Phospho-alpha-D-ribose 1-diphosphate => 5-Phospho-beta-D-ribosylamine + L-Glutamate + Diphosphate; tissue nodule; cofactor Mg2+; rate law Competitive product inhibition; pH 8, 25 °C; Ki(L-Glutamate) 0.03 M, concentration(5-Phospho-alpha-D-ribose 1-diphosphate) 0.001 M, concentration(L-Glutamine) 0.01 to 0.05 M, concentration(L-Glutamate) 0 to 0.04 M, concentration(Mg2+) 0.002 M
  L-Glutamine + H2O + 5-Phospho-alpha-D-ribose 1-diphosphate => Diphosphate + 5-Phospho-beta-D-ribosylamine + L-Glutamate; tissue nodule; cofactor Mg2+; rate law Uncompetitive product inhibition; pH 8, 25 °C; concentration(Diphosphate) 0 to 0.002 M, concentration(Mg2+) 0.0012 to 0.002 M, Ki(Diphosphate) 0.00065 M, concentration(5-Phospho-alpha-D-ribose 1-diphosphate) 0.0002 to 0.001 M, concentration(L-Glutamine) 0.025 M
  H2O + 5-Phospho-alpha-D-ribose 1-diphosphate + L-Glutamine => 5-Phospho-beta-D-ribosylamine + Diphosphate + L-Glutamate; tissue nodule; inhibited by NH4+; cofactor Mg2+; rate law Competitive inhibition; pH 8, 25 °C; concentration(Mg2+) 0.002 M, concentration(NH4+) 0 to 0.04 M, concentration(5-Phospho-alpha-D-ribose 1-diphosphate) 0.001 M, concentration(L-Glutamine) 0.01 to 0.05 M, Ki(NH4+) 0.016 M
  5-Phospho-alpha-D-ribose 1-diphosphate + L-Glutamine + H2O => 5-Phospho-beta-D-ribosylamine + L-Glutamate + Diphosphate; tissue nodule; inhibited by XMP; cofactor Mg2+; rate law Competitive inhibition; pH 8, 25 °C; Ki(XMP) 0.0012 M
  H2O + 5-Phospho-alpha-D-ribose 1-diphosphate + L-Glutamine => Diphosphate + L-Glutamate + 5-Phospho-beta-D-ribosylamine; tissue nodule; inhibited by AMP; cofactor Mg2+; rate law Competitive inhibition; pH 8, 25 °C; Ki(AMP) 0.002 M
  H2O + L-Glutamine + 5-Phospho-alpha-D-ribose 1-diphosphate => 5-Phospho-beta-D-ribosylamine + L-Glutamate + Diphosphate; tissue nodule; inhibited by IMP; cofactor Mg2+; rate law Competitive inhibition; pH 8, 25 °C; concentration(Mg2+) 0.005 M, Hill coefficient(5-Phospho-alpha-D-ribose 1-diphosphate) 1.7, concentration(L-Glutamine) 0.025 M, concentration(IMP) 0 to 0.002 M, concentration(5-Phospho-alpha-D-ribose 1-diphosphate) 0.0002 to 0.001 M
  5-Phospho-alpha-D-ribose 1-diphosphate + L-Glutamine + H2O => L-Glutamate + 5-Phospho-beta-D-ribosylamine + Diphosphate; tissue nodule; inhibited by GMP; cofactor Mg2+; rate law Competitive inhibition; pH 8, 25 °C; Hill coefficient(5-Phospho-alpha-D-ribose 1-diphosphate) 1.7
Rattus norvegicus: amidophosphoribosyltransferase (EC 2.4.2.14), Ppat (P35433). Source: Rat liver glutamine 5-phosphoribosyl-1-pyrophosphate amidotransferase [EC 2.4.2.14]. Purification and properties (PMID 447621).
  5-Phospho-alpha-D-ribose 1-diphosphate + H2O + L-Glutamine => L-Glutamate + Diphosphate + 5-Phospho-beta-D-ribosylamine; tissue liver; rate law Michaelis-Menten; pH 7.2, 37 °C; concentration(L-Glutamine) 0.005 M, Vmax 3.028e-05 mol s^-1 g^-1, Km(5-Phospho-alpha-D-ribose 1-diphosphate) 0.00057 M, concentration(5-Phospho-alpha-D-ribose 1-diphosphate) 0 to 0.004 M
  L-Glutamine + H2O + 5-Phospho-alpha-D-ribose 1-diphosphate => 5-Phospho-beta-D-ribosylamine + L-Glutamate + Diphosphate; tissue liver; rate law Michaelis-Menten; pH 7.2, 37 °C; Km(L-Glutamine) 0.00124 M, Vmax 3.028e-05 mol s^-1 g^-1, concentration(5-Phospho-alpha-D-ribose 1-diphosphate) 0.005 M, concentration(L-Glutamine) 0 to 0.005 M
  5-Phospho-alpha-D-ribose 1-diphosphate + L-Glutamine + H2O => 5-Phospho-beta-D-ribosylamine + L-Glutamate + Diphosphate; tissue liver; inhibited by AMP; rate law Inhibition; pH 7.2, 37 °C; concentration(L-Glutamine) 0.005 M, Hill coefficient(5-Phospho-alpha-D-ribose 1-diphosphate) 1.6, concentration(5-Phospho-alpha-D-ribose 1-diphosphate) 0 to 0.011 M, concentration(AMP) 0.0025 M
  5-Phospho-alpha-D-ribose 1-diphosphate + H2O + L-Glutamine => L-Glutamate + 5-Phospho-beta-D-ribosylamine + Diphosphate; tissue liver; inhibited by AMP; rate law Inhibition; pH 7.2, 37 °C; concentration(L-Glutamine) 0.005 M, Hill coefficient(5-Phospho-alpha-D-ribose 1-diphosphate) 1.9, concentration(5-Phospho-alpha-D-ribose 1-diphosphate) 0 to 0.011 M, concentration(AMP) 0.005 M
  5-Phospho-alpha-D-ribose 1-diphosphate + H2O + L-Glutamine => L-Glutamate + Diphosphate + 5-Phospho-beta-D-ribosylamine; tissue liver; inhibited by GMP; rate law Inhibition; pH 7.2, 37 °C; concentration(L-Glutamine) 0.005 M, concentration(GMP) 0.0025 M, concentration(5-Phospho-alpha-D-ribose 1-diphosphate) 0 to 0.011 M, Hill coefficient(5-Phospho-alpha-D-ribose 1-diphosphate) 1.4